MNXR191531: reaction in the MetaNetX namespace

Reaction: L-dehydroascorbate + H(+) + H2O = dehydroascorbate (bicyclic form)
Mass and charge balanced.
Compounds:
- L-dehydroascorbate (MNXM1108063; chebi:58539), C6H5O6, charge -1, SMILES O=C1O[C-]([C@@H](O)CO)C(=O)C1=O
- H(+) (MNXM1; mnx:PROTON), H, charge 1, SMILES [H+]
- H2O (WATER; mnx:WATER), H2O, charge 0, SMILES [H]O[H]
- dehydroascorbate (bicyclic form) (MNXM7266; metacycM:CPD-13907), C6H8O7, charge 0, SMILES O=C1O[C@@H]2[C@@H](O)CO[C@]2(O)C1(O)O

The same reaction in each source database:
- MetaCyc RXN-12862: dehydroascorbate + H2O + H+ => dehydroascorbate (bicyclic form)
